Regulog: DVU2423 - Desulfovibrionales
Species: Desulfovibrionales
Database: RegPrecise 3
Biological process: Nitrogen metabolism
Regulator family: HxlR
Regulator type: Transcription factor
Genomes: Desulfovibrio vulgaris Hildenborough (4 genes); Desulfovibrio vulgaris str. Miyazaki F (6 genes); Desulfohalobium retbaense DSM 5692 (1 genes); Desulfomicrobium baculatum DSM 4028 (4 genes); Desulfovibrio magneticus RS-1 (5 genes)
Most common sites: TTGTACCCTAGAGGATACCA, TGGTATCCTCTAGGGTACAA, TAGTATCCTGCGGCATACCA, TGGTATGCCGCAGGATACTA, GTGTGCCCTGCTTTGCATAC, GTCTATAATGTACGGTACAC

Regulated gene orthologs, most conserved first:
- DVU2422 (Nitroreductase family protein): 3 of 5 genomes (DVU2422, DvMF_2975, DMR_35230)
- dmpI (4-oxalocrotonate tautomerase (EC 5.3.2.-)): 2 of 5 genomes (DVU2421, DvMF_2976)
- flr (Flavoredoxin): 1 of 5 genomes (DMR_35220)
